Galactose metabolism in Candida albicans (Yeast)

Class: Carbohydrate metabolism

Member: Galactokinase, gene GAL1, UniProt P56091, EC 2.7.1.6
  alpha-D-galactose + ATP => alpha-D-galactose 1-phosphate + ADP + H(+) [RHEA:13553]
  Function: Galactokinase is a key enzyme in the galactose metabolism where it catalyzes the conversion of alpha-D-galactose to galactose 1-phosphate (By similarity). Can also induce the transcription of the gal genes in response to the organism being challenged with galactose as the sole source of carbon (By similarity).
  Evidence for the pathway: by similarity
